FAM219A (chromosome 9 open reading frame 25)
Signalling relations curated in SPIKE. Organism: Homo sapiens.

Interacts with: POLA2 (IP) [PMID 16169070]; WWC1 (Y2H) [PMID 16169070, 17145710]; PDE6D (IP) [PMID 16169070]